Enzyme: 7,8-dihydropterin-6-yl-methyl-4-(beta-D-ribofuranosyl)aminobenzene 5'-phosphate synthase
EC 2.5.1.105
Class: Transferases > Transferring alkyl or aryl groups, other than methyl groups > Transferring alkyl or aryl groups, other than methyl groups (only sub-subclass identified to date)
Systematic name: (7,8-dihydropterin-6-yl)methyl-diphosphate:4-(beta-D-ribofuranosyl)aniline 5'-phosphate 6-hydroxymethyl-7,8-dihydropterintransferase
Also called: MJ0301 (gene name); dihydropteroate synthase (ambiguous)

[Reaction]
  (7,8-dihydropterin-6-yl)methyl diphosphate + 4-(beta-D-ribofuranosyl)aniline 5'-phosphate = N-[(7,8-dihydropterin-6-yl)methyl]-4-(beta-D-ribofuranosyl)aniline 5'-phosphate + diphosphate

[Reactions in KEGG]
  6-Hydroxymethyl-7,8-dihydropterin diphosphate + 4-(beta-D-Ribofuranosyl)aniline 5'-phosphate <=> N-[(7,8-Dihydropterin-6-yl)methyl]-4-(beta-D-ribofuranosyl)aniline 5'-phosphate + Diphosphate (R10339)

[Substrates]
  (7,8-dihydropterin-6-yl)methyl diphosphate; 4-(beta-D-ribofuranosyl)aniline 5'-phosphate

[Products]
  N-[(7,8-dihydropterin-6-yl)methyl]-4-(beta-D-ribofuranosyl)aniline 5'-phosphate; diphosphate

[Pathways]
  Folate biosynthesis (map00790)

[Comment]
  The enzyme, which has been studied in the archaeon Methanocaldococcus jannaschii, is involved in the biosynthesis of tetrahydromethanopterin.

[Orthologs]
  7,8-dihydropterin-6-yl-methyl-4-(beta-D-ribofuranosyl)aminobenzene 5'-phosphate synthase (K06897)

[History]
  EC 2.5.1.105 created 2013

[References]
  Xu H et al. Identifying two ancient enzymes in Archaea using predicted secondary structure alignment. Nat Struct Biol 6:750-4 (1999) PMID:10426953
